PEX17 (SGD:S000005158)
GO-CAM causal activity model. Organism: Saccharomyces cerevisiae S288C.

Annotated activities:
- PEX17 acts in protein import into peroxisome matrix, docking [physical interaction: PMID 16679311]
- PEX17 has protein binding; input PEX14 [physical interaction: PMID 9425153]
- PEX17 has protein binding; input PEX19 [physical interaction: PMID 16679311]
Other statements:
- PEX17 (located in peroxisomal membrane) [mutant phenotype: PMID 9425153]
- PEX17 (part of peroxisomal importomer complex) [direct assay: PMID 12667447]